Reaction: H(+) (MNXM1) + n-cyclopropylammeline (MNXM5841) + H2O (WATER) = N-cyclopropylammelide (MNXM5840) + NH4(+) (MNXM729302)
Mass and charge balanced.

The same reaction in each source database:
- KEGG: N-Cyclopropylammeline + H2O <=> N-Cyclopropylammelide + Ammonia
- MetaCyc: H+ + N-cyclopropylammeline + H2O => N-cyclopropylammelide + ammonium
- ModelSEED: H2O + H+ + N-Cyclopropylammeline = NH3 + N-Cyclopropylammelide
- ModelSEED: H2O + H+ + N-Cyclopropylammeline = N-Cyclopropylammelide + NH4+

Names: N-cyclopropylammeline deaminase; R06971
EC numbers: 3.5.4.-
Source identifiers: KEGG R06971, MetaCyc RXN-8019, ModelSEED rxn04780, ModelSEED rxn40765
MetaNetX MNXR139490
